Organism: Homo sapiens

Steps (the source gives no order):

Step 1. I(1,4,5)P3 transports from the ER lumen to the cytosol
Equation: IP3 [endoplasmic reticulum lumen] → IP3 [cytosol]
Enzyme or catalyst: unknown PI transporter [endoplasmic reticulum membrane], myo-inositol transmembrane transporter activity
Inositol 1,4,5-trisphosphate (I(1,4,5)P3) translocates from the endoplasmic reticulum (ER) lumen to the cytosol (Caffrey et al. 1999, Chi et al. 1999).
Where:
  IP3 = 1D-myo-inositol 1,4,5-trisphosphate(6-)
PMID: 10087200, 9923613
Follows, from another pathway: I(1,3,4,5)P4 is dephosphorylated to I(1,4,5)P3 by MINPP1 in the ER lumen
Leads on, in another pathway, to: I(1,4,5)P3 transports from the cytosol to the nucleus; I(1,4,5)P3 is dephosphorylated to I(1,4)P2 by INPP5A/B at the plasma membrane; I(1,4,5)P3 is dephosphorylated to I(1,4)P2 by INPP5(4) in the cytosol; IP3 binds to the IP3 receptor, opening the endoplasmic reticulum Ca2+ channel; I(1,4,5)P3 is phosphorylated to I(1,3,4,5)P4 by ITPKA/B/C in the cytosol

Step 2. I(1,3,4,5,6)P5 transports from the ER lumen to the cytosol
Equation: I(1,3,4,5,6)P5 [endoplasmic reticulum lumen] → I(1,3,4,5,6)P5 [cytosol]
Enzyme or catalyst: unknown PI transporter [endoplasmic reticulum membrane], myo-inositol transmembrane transporter activity
Inositol 1,3,4,5,6-pentakisphosphate I(1,3,4,5,6)P5 translocates from the endoplasmic reticulum (ER) lumen to the cytosol (Nalaskowski et al. 2002, Ho et al. 2002, Brehm et al. 2007).
Where:
  I(1,3,4,5,6)P5 = myo-inositol 1,3,4,5,6-pentakisphosphate(10-)
PMID: 11909533, 12027805, 17705785
Follows, from another pathway: I(1,3,4,5,6)P5 transports from the cytosol to the ER lumen; IP6 is dephosphorylated to I(1,2,4,5,6)P5 by MINPP1 in the ER lumen
Leads on, in another pathway, to: I(1,3,4,5,6)P5 is phosphorylated to 5-PP-IP4 by IP6K1/3 in the cytosol; I(1,3,4,5,6)P5 is phosphorylated to IP6 by IPPK in the cytosol; I(1,3,4,5,6)P5 is dephosphorylated to I(3,4,5,6)P4 by ITPK1 in the cytosol; I(1,3,4,5,6)P5 transports from the cytosol to the ER lumen

These steps make up the pathway: IPs transport between ER lumen and cytosol
Reactome R-HSA-1855215; GO: myo-inositol phosphate transport (GO:0033271)

Parent pathway: Inositol phosphate metabolism

Inositol phosphates IP3 and IP5 are imported into the cytosol from the endoplasmic reticulum (ER) lumen (Caffrey et al. 1999, Chi et al. 1999, Nalaskowski et al. 2002, Ho et al. 2002, Brehm et al. 2007). The molecular details of these transport processes remain uncertain.
PMID: 10087200, 11909533, 9923613, 12027805, 17705785